Regulon: ScrR regulon
Species: Bifidobacterium dentium Bd1
Database: RegPrecise 3
Biological process: Sucrose utilization
Effector: Sucrose
Regulator family: LacI
Regulator locus tag: BDP_0102
Regulog: ScrR - Bifidobacteriaceae
Regulator type: Transcription factor
Size: 7 genes in 4 operons
Method: comparative genomics reconstruction; positions are relative to the first gene's start codon

Regulated operons:
- BDP_0112-BDP_0113-BDP_0114. Site: TTATCGAACCGGTTTGACAG at -147 (score 6.3). Genes: BDP_0112: sugar ABC uptake system, solute-binding protein; BDP_0113: sugar ABC transport system, permease component; BDP_0114: sugar ABC uptake system, permease component.
- BDP_0111. Site: CTGTCAAACCGGTTCGATAA at -205 (score 6.3). Genes: BDP_0111: oligo-1,6-glucosidase.
- scrP. Site: ATATCGAACCGGTTCGATAT at -87 (score 6.8). Genes: scrP (BDP_0109): Sucrose phosphorylase (EC 2.4.1.7).
- scrT2-scrT1. Sites: ATATCGAACCGGTTCGACAC at -113 (score 6.8); GTATCGAACCGGTTCGATAC at -50 (score 7). Genes: scrT2 (BDP_0115): Sucrose permease, MFS family; scrT1 (BDP_0116): Sucrose permease, MFS family.
